All-trans-3-hydroxyretinol-RBPs (cpd22350) in ModelSEED biochemistry

formula C20H30O2R, charge 0; SMILES *~OC/C=C(C)/C=C/C=C(C)/C=C/C1=C(C)CC(O)CC1(C)C

Synonyms: an all-trans-3-hydroxyretinol-[retinoid-binding protein]

MetaCyc All-trans-3-hydroxyretinol-RBPs

Consumed in:
- NADP + All-trans-3-hydroxyretinol-RBPs <=> NADPH + H+ + All-trans-3-hydroxyretinal-RBPs (rxn23624, EC 1.1.1.-)
- All-trans-3-hydroxyretinol-RBPs <=> 11-cis-3-hydroxyretinol-RBPs (rxn23625, EC 5.3.3.-)